Automatic matches of the figure's words to Homo sapiens gene names (unchecked): BCL2, BAX, FAS, BID

Caption: NAC, N-acetyl cysteine; ROS, reactive oxygen species; PI3K, phosphoinositide 3-kinase; FasL, Fas ligand; PARP, poly (ADP-ribose) polymerase; MMP, mitochondrial membrane potential; EEZS, ethanol extracts of Z. schinifolium leaves.
Paper: Induction of apoptotic cell death in human bladder cancer cells by ethanol extract of Zanthoxylum schinifolium leaf, through ROS-dependent inactivation of the PI3K/Akt signaling pathway. Cheol Park, et al. Nutr Res Pract. 2022 Jun;16(3):330-343. PMC9149322, F8
Pathway figure: Illustration of the mechanism of EEZS-induced apoptosis in human bladder cancer T24 cells
